Pathway figure: Schematic representation of the carotenoid biosynthetic pathway in plants.The activities of the carotenoid cleavage dioxygenases 1 and 4 (CCD1 and CCD4) according to Huang et al
Paper: Three distinct mutational mechanisms acting on a single gene underpin the origin of yellow flesh in peach. Rachele Falchi, et al. Plant J. 2013 Oct;76(2):175-187. PMC4223380, F1
Automatic matches of the figure's words to Homo sapiens gene names (unchecked): RUNX2

Caption: Schematic representation of the carotenoid biosynthetic pathway in plants.The activities of the carotenoid cleavage dioxygenases 1 and 4 (CCD1 and CCD4) according to Huang et al. () are shown. Although CCD1 and CCD4 enzymes cleave carotenoids at the same positions (9,10 and 9′,10’), CCD4 enzymes are more substrate-specific than CCD1. Moreover, the CCD1 enzymes are located in the cytoplasm, while CCD4 enzymes are located in plastids.
